spermine dialdehyde (cpd39626) in ModelSEED biochemistry

formula C10H22N2O2, charge 2; SMILES O=CCC[NH2+]CCCC[NH2+]CCC=O; InChIKey WPBJCXUUUSDQJO-UHFFFAOYSA-P

ChEBI 180902

Formed in:
- 2 H2O + 2 O2 + Spermine => 2 NH3 + 2 H2O2 + spermine dialdehyde (rxn56668)
Consumed in:
- spermine dialdehyde <=> Propenal + N-(4-aminobutyl)-3-aminopropanal (rxn56673)